# MFS transporter, AAHS family, 2,5-dihydroxybenzoate transporter
KEGG ortholog K26749
Symbol: genK

Functional classification:
  KEGG Orthology (KO) > Brite Hierarchies > Protein families: signaling and cellular processes > Transporters
  Transporters > Major facilitator superfamily (MFS) > Organic acid transporters > Aromatic acid:H+ symporter (AAHS) family

Cross-references:
  COG: COG2814
  TC: 2.A.1.15.10

References:
  Xu Y et al. Biochemical and molecular characterization of the gentisate transporter GenK in Corynebacterium glutamicum. PLoS One 7:e38701 (2012) doi:10.1371/journal.pone.0038701
